4,5-Dihydroxybenzo[a]pyrene (Homo sapiens): relations recorded in Recon X
Pathway Commons derived these pairs by rule from the database's reactions. Any PMIDs belong to those reactions, and may not test the pair.

4,5-Dihydroxybenzo[a]pyrene is produced from Benzo[a]pyrene-4,5-oxide.
4,5-Dihydroxybenzo[a]pyrene is used to produce Benzo[a]pyrene-4,5-oxide.